Data on one enzyme class from the literature (BRENDA)
Reaction: ADP-D-glycero-D-manno-heptose = ADP-L-glycero-D-manno-heptose
Natural substrates and products in Escherichia coli: ADP-D-glycero-D-manno-heptose -> ? (the enzyme is required for the biosynthesis of the lipopolysaccharide precursor ADP-L-glycero-D-manno-heptose) [Pegues 1990]; ADP-D-glycero-D-manno-heptose -> ? (the enzyme is required for lipopolysaccharide core biosynthesis) [Coleman 1983]; ADP-D-glycero-D-manno-heptose -> ? (the enzyme is involved in the biosynthesis of ADP-L-glycero-D-mannoheptose, which is a key intermediate of lipopolysaccharide inner core) [Ding 1994]; ADP-D-glycero-D-manno-heptose -> ADP-L-glycero-D-manno-heptose (ADP-L-glycero-D-manno-heptose is a required intermediate for lipopolysaccharide inner-core and outer-membrane biosynthesis) [Ding 1999]; ADP-D-glycero-D-manno-heptose <=> ADP-L-glycero-D-manno-heptose (biosynthetic pathway of L-glycero-D-manno-heptose) [Morrison 2007]; ADP-beta-D-glycero-D-manno-heptose -> ADP-beta-L-glycero-D-mannoheptose [Mayer 2007]; ADP-D-glycero-D-manno-heptose <=> ADP-L-glycero-D-manno-heptose [Wang 2014]
Substrates and products in Escherichia coli: ADP-D-glycero-D-manno-heptose -> ADP-L-glycero-D-manno-heptose [Pegues 1990, Coleman 1983, Ding 1994]; ADP-beta-D-manno-hexadialdose -> ADP-beta-D-mannuronic acid + ADP-beta-D-mannose (the intermediate ADP-beta-D-manno-hexadialdose undergoes dismutation into equal amounts of ADP-beta-D-mannuronic acid and ADP-beta-D-mannose) [Morrison 2005]; ADP-D-glycero-D-manno-heptose -> ADP-L-glycero-D-manno-heptose (direct C-6' oxidation/reduction mechanism) [Morrison 2005]; ADP-D-glycero-D-manno-heptose -> ADP-L-glycero-D-manno-heptose (it is suggested that the mechanism involves transient oxidation directly at C-6') [Read 2004]; ADP-D-glycero-D-manno-heptose -> ADP-L-glycero-D-manno-heptose (mechanistic study, evidence for a direct oxidation mechanism in which the hydride initially transferred to the NADP+ cofactor is subsequently returned to the same carbon in a nonstereospecific manner) [Read 2005]; ADP-D-glycero-D-mannoheptose -> ADP-L-glycero-D-mannoheptose [Kowatz 2010]
Cofactors in Escherichia coli: NAD+ (contains 1 mol of tightly bound NAD+ per mol of enzyme subunit) [Ding 1994]; NAD+ can substitute for NADP+, Kd: 0.045 mM [Ni 2001]; NADP+ physiological cofactor, Kd: 0.026 mM [Ni 2001]; NADP+ (a large N-terminal domain consists of a modified seven-stranded Rossmann fold that is associated with NADP+ binding) [Deacon 2000]; NADP+ (bound to the enzyme, involved in catalysis) [Morrison 2005]; NADP+ (evidence for a direct oxidation mechanism in which the hydride initially transferred to the NADP+ cofactor is subsequently returned to the same carbon in a nonstereospecific manner) [Read 2005]; NAD+ (AGME preferentially utilizes NADP+ but can use NAD+ (lower activity)) [Kowatz 2010]; NADP+ (AGME preferentially utilizes NADP+) [Kowatz 2010]
Inhibitors (-) in Escherichia coli: ADP [Ding 1994]; ADPglucose [Ding 1994]; ATP [Ding 1994]; NADH [Ding 1994]; ADP-glucose [Deacon 2000]
KM in Escherichia coli: 0.1 mM for ADP-D-glycero-D-manno-heptose [Ding 1994]; 0.1 mM for ADP-D-glycero-D-manno-heptose (NMR spectroscopy) [Morrison 2007]
Specific activity in Escherichia coli: 0.00087 µmol/min/mg [Ding 1994]; 2.7 µmol/min/mg (at 23°C) [Morrison 2007]
Function in Escherichia coli: malfunction (the Escherichia coli rfaD-deletion mutant strain WJW00 can synthesize Kdo2-lipid A. 3-Deoxy-D-manno-oct-2-ulosonic acid (Kdo)2-lipid A is the conserved structure domain of lipopolysaccharide found in most Gram-negative bacteria, and is believed to stimulate the human innate immune system through the TLR4/MD2 complex. Kdo2-lipid A is an important stimulator for studying the mechanism of the innate immune system and for developing bacterial vaccine adjuvants. Compared with the wild-type strain W3110, WJW00 shows increased hydrophobicity, higher cell permeability, greater autoaggregation and decreased biofilm-forming ability. Phenotypes, overview) [Wang 2014]
Post-translational modification in Escherichia coli: glycoprotein [Ding 1994]
Variants in Escherichia coli: D210N (mutant display activity similar to that of the wild type) [Morrison 2007]; K178M (mutant has severely compromised epimerase activities that are more than 3 orders of magnitude lower than that of the wild type) [Morrison 2007]; K208M (mutant display activity similar to that of the wild type) [Morrison 2007]; Y140F (mutant has severely compromised epimerase activities that are more than 3 orders of magnitude lower than that of the wild type) [Morrison 2007]; Y140F (the mutant shows 0.08% epimerase activity compared to the wild type enzyme) [Kowatz 2010]; construction of the mutant Escherichia coli strains WBB06 and WJW00, that can synthesize Kdo2-lipid A, by deleting the rfaD gene from the genome of Escherichia coli wild-type strain W3110. 3-Deoxy-D-manno-oct-2-ulosonic acid (Kdo)2-lipid A is the conserved structure domain of lipopolysaccharide found in most Gram-negative bacteria, and is believed to stimulate the human innate immune system through the TLR4/MD2 complex. Kdo2-lipid A is an important stimulator for studying the mechanism of the innate immune system and for developing bacterial vaccine adjuvants. Compared with the wild-type strain W3110, WJW00 shows increased hydrophobicity, higher cell permeability, greater autoaggregation and decreased biofilm-forming ability [Wang 2014]
Subunits in Escherichia coli: hexamer (6 * 37000, SDS-PAGE) [Ding 1994]; pentamer [Deacon 2000]; pentamer (x-ray crystallography) [Kowatz 2010]
Molecular weight in Escherichia coli: 37000 Da (6 * 37000, SDS-PAGE) [Ding 1994]; 230000-250000 Da (gel filtration) [Ding 1994]
pH optimum in Escherichia coli: 5.5-9.5 [Ding 1994]
Temperature optimum in Escherichia coli: 42 °C [Ding 1994]
Temperature range in Escherichia coli: 5-55 °C (5°C: about 45% of maximal activity, 55°C: about 50% of maximal activity) [Ding 1994]
Crystal structure in Escherichia coli: hanging-drop vapor-diffusion method, three crystal forms [Ding 1999]; structure of the enzyme in complex with NADP+ and the inhibitor ADP-glucose, determined at 2.0 A resolution by multiwavelength anomalous diffraction phasing method [Deacon 2000]; Y140F mutant enzyme bound to ADP-beta-D-mannose, hanging drop vapor diffusion method, using 2M (NH4)2SO4, 0.1 M HEPES-Na, pH 7.1, 2% (w7v) PEG 400 [Kowatz 2010]
Cloning in Escherichia coli: identification of colicin E1 hybrid plasmid carrying the coding sequence for ADP-L-glycero-D-mannoheptose-6-epimerase from Clarke-carbon bank [Coleman 1983]; overexpression in Escherichia coli [Ding 1999]; Plasmids encoding hexahistidine-tagged mutant and wildtype enzymes overexpressed in Escherichia coli. [Morrison 2007]; mutant enzyme Y140F is expressed in Escherichia coli BL21(DE3) cells [Kowatz 2010]
Purification in Escherichia coli: metal affinity column chromatography, hydrophobic affinity column chromatography, and gel filtration [Kowatz 2010]
Reaction and mechanism in Burkholderia thailandensis: ADP-D-glycero-D-manno-heptose = ADP-L-glycero-D-manno-heptose (catalytic one-base reaction mechanism from docking study, overview. The key point in the catalytic process of AGME is the inversion at the C6'' stereocentre of ADP-D,D-Hep mediated by the reversible redox reactions of NADP+/NADPH) [Kim 2013]
Natural substrates and products in Burkholderia thailandensis: ADP-D-glycero-D-manno-heptose <=> ADP-L-glycero-D-manno-heptose [Kim 2013]
Cofactors in Burkholderia thailandensis: NADP+ (the enzyme contains a catalytic triad involved in catalyzing hydride transfer with the aid of NADP+) [Kim 2013]; NADPH [Kim 2013]
Function in Burkholderia thailandensis: the enzyme contains a catalytic triad involved in catalyzing hydride transfer with the aid of NADP+. The enzyme may recognize their substrate in a lock-and-key fashion, binding analysis, docking study, enzyme structure comparisons, detailed overview [Kim 2013]
Variants in Burkholderia thailandensis: E210G (site-directed mutagenesis, structure compared to the wild-type enzyme) [Kim 2013]; K178M (site-directed mutagenesis, structure compared to the wild-type enzyme) [Kim 2013]
Subunits in Burkholderia thailandensis: x * 38000, recombinant His6-tagged enzyme, SDS-PAGE [Kim 2013]; enzyme structure comparisons, detailed overview [Kim 2013]
Molecular weight in Burkholderia thailandensis: 38000 Da (x * 38000, recombinant His6-tagged enzyme, SDS-PAGE) [Kim 2013]
Crystal structure in Burkholderia thailandensis: purified recombinant His-tagged enzyme, hanging drop vapour diffusion method, mixing of 200 nl of 8.8 mg/ml protein in 0.43 M NaCl, 20 mM Tris-HCl, pH 8.0, with 200 nl of reservoir solution containing 35% PEG 200, 0.1 M bis-tris-HCl, pH 5.5, and equilibration against 0.05 ml of reservori solution, method optimization, X-ray diffraction structure determination and analysis at 2.6 A resolution, molecular replacement [Kim 2013]
Cloning in Burkholderia thailandensis: gene rfaD, sequence compariosns, expression of N-terminally His6-tagged enzyme in Escherichia coli strain BL21(DE3) [Kim 2013]
Purification in Burkholderia thailandensis: recombinant N-terminally His6-tagged enzyme from Escherichia coli strain BL21(DE3) by nickel affinity and anion exchange chromatography [Kim 2013]
Natural substrates and products in Helicobacter pylori: ADP-D-glycero-D-manno-heptose -> ADP-L-glycero-D-manno-heptose [Shaik 2011]
Cofactors in Helicobacter pylori: preference of the enzyme for NAD+ compared to NADP+. When NADP is bound, the binding region assumes a different conformation [Shaik 2011]; NAD+ (preferred cofactor compared to NADP+, binds at the enzyme active site, binding site structure, overview) [Shaik 2011]; NADP+ (NAD+ is the preferred cofactor) [Shaik 2011]
Function in Helicobacter pylori: malfunction (a HP0859 knockout mutant shows a severe loss of lipopolysaccharide structure and a significant reduction of adhesion levels in an infection model to human stomach gastric adenocarcinoma AGS cells, if compared with the wild-type strain) [Shaik 2011]; metabolism (last enzyme in the pathway that produces L-glycero-D-manno-heptose starting from sedoheptulose-7-phosphate) [Shaik 2011]; an N-terminal seven-stranded modified Rossmann fold where the NAD+ cofactor is bound and a smaller C-terminal alpha/beta domain are responsible for the binding of the substrate [Shaik 2011]
Subunits in Helicobacter pylori: pentamer (structure modeling of the pentameric enzyme including five protein monomers and 5 NAD+ molecules, overview) [Shaik 2011]
pI in Helicobacter pylori: 6.8 (sequence calculation) [Shaik 2011]
Crystal structure in Helicobacter pylori: purified recombinant His-tagged enzyme, vapor diffusion technique, mixing of 20 mg/ml protein in 30 mM Tris, pH 7.5, 150 mM NaCl, with precipitant solution containing 0.2 M ammonium sulfate, 0.1 M tri sodium citrate, pH 5.6, 15% w/v PEG 4000, and 5% glycerol, 20°C, X-ray diffraction structure determination and analysis at 2.55 A resolution [Shaik 2011]
Cloning in Helicobacter pylori: gene HP0859, expression of C-terminally His-tagged enzyme in Escherichia coli strain BL21(DE3) [Shaik 2011]
Purification in Helicobacter pylori: recombinant C-terminally His-tagged enzyme from Escherichia coli strain BL21(DE3) by nickel affinity chromatography and gell filtration [Shaik 2011]
Substrates and products in Haemophilus influenzae: ADP-D-glycero-D-manno-heptose -> ADP-L-glycero-D-manno-heptose [Nichols 1997]
Subunits in Haemophilus influenzae: x * 35000, calculation from nucleotide sequence [Nichols 1997]
Molecular weight in Haemophilus influenzae: 35000 Da (x * 35000, calculation from nucleotide sequence) [Nichols 1997]
Cloning in Vibrio vulnificus: expression in Escherichia coli [Kim 2007]
Substrates and products in Salmonella enterica subsp. enterica serovar Typhimurium: ADP-D-glycero-D-manno-heptose -> ADP-L-glycero-D-manno-heptose [Sirisena 1994]
Cloning in Salmonella enterica subsp. enterica serovar Typhimurium: molecular analysis of the gene [Sirisena 1994]
Substrates and products in Neisseria gonorrhoeae: ADP-D-glycero-D-manno-heptose -> ADP-L-glycero-D-manno-heptose [Drazek 1995]
Substrates and products in Haemophilus influenzae 2019: ADP-D-glycero-D-manno-heptose -> ADP-L-glycero-D-manno-heptose [Nichols 1997]
Natural substrates and products in Burkholderia thailandensis E444: ADP-D-glycero-D-manno-heptose <=> ADP-L-glycero-D-manno-heptose [Kim 2013]
Natural substrates and products in Helicobacter pylori G27: ADP-D-glycero-D-manno-heptose -> ADP-L-glycero-D-manno-heptose [Shaik 2011]
Natural substrates and products in Escherichia coli W3110 / K-12: ADP-D-glycero-D-manno-heptose <=> ADP-L-glycero-D-manno-heptose [Wang 2014]

Enzyme: EC 5.1.3.20: ADP-glyceromanno-heptose 6-epimerase.
Class: Isomerases > Racemases and epimerases > Acting on carbohydrates and derivatives
Synonyms: ADP-L-glycero-D-mannoheptose 6-epimerase, Epimerase, adenosine diphosphoglyceromannoheptose 6-, Adenosine diphosphoglyceromannoheptose 6-epimerase, ADP-L-glycero-D-manno-heptose-epimerase, Aquifex aelicis gene rfaD, GenBank AE000684-derived protein GI 2983012, Epimerase, adenosine diphosphoglyceromannoheptose 6- (Neisseria gonorrhoeae gene lis-6), ADP-L-glycero-D-mannoheptose 6-epimerase (Neisseria gonorrhoeae gene gme), Epimerase, adenosine diphosphoglyceromannoheptose 6- (Escherichia coli clone pCG50 reduced), ADP-L-glycero-D-mannoheptose-6-epimerase (Escherichia coli strain K-12 substrain MG1655 clone EC19-98 gene rfaD), Genbank AE000440-derived protein GI 1790049, ADP-L-glycero-D-manno-heptose-6-epimerase, ADP-L-glycero-D-mannoheptose-6-epimerase, ADP-glyceromanno-heptose 6-epimerase, AGME, RfaD, hldD, ADP-L,D-hep 6-epimerase, ADP-L-glycero-D-manno-heptose 6-epimerase, ADP-glycero-manno-heptose-6-epimerase, GmhD, HP0859
KEGG pathways: Lipopolysaccharide biosynthesis
MetaCyc pathways: ADP-L-glycero-beta-D-manno-heptose biosynthesis
Protein in Escherichia coli: studied in [Pegues 1990, Coleman 1983, Ding 1994, Deacon 2000, Morrison 2005, Read 2004, Read 2005, Morrison 2007]; K-12 [Ding 1999, Mayer 2007]; hldD (P67910) [Ni 2001, Kowatz 2010, Wang 2014]
Names used in Escherichia coli: ADP-L-glycero-D-mannoheptose 6-epimerase [Deacon 2000]; AGME [Deacon 2000, Read 2004, Kowatz 2010]; ADP-L,D-hep 6-epimerase [Morrison 2005]; hldD [Morrison 2005, Morrison 2007, Mayer 2007]; RfaD [Read 2004, Wang 2014]; ADP-L-glycero-D-manno-heptose 6-epimerase [Morrison 2007, Mayer 2007, Kowatz 2010]; AGME (formerly RfaD) [Morrison 2007, Mayer 2007]; ADP-L-glycero-D-manno-heptose-6-epimerase [Wang 2014]
Protein in Burkholderia thailandensis: hldD (Q2SY18) (gene rfaD) [Kim 2013]
Names used in Burkholderia thailandensis: ADP-L-glycero-D-manno-heptose 6-epimerase [Kim 2013]; AGME [Kim 2013]
Protein in Helicobacter pylori: HPG27_813 (B5Z7L9) (gene HP0859 or rfaD) [Shaik 2011]
Names used in Helicobacter pylori: ADP-L-glycero-D-manno-heptose-6-epimerase [Shaik 2011]; AGME [Shaik 2011]; HP0859 [Shaik 2011]
Protein in Haemophilus influenzae: studied in [Nichols 1997]
Protein in Vibrio vulnificus: studied in [Kim 2007]
Names used in Vibrio vulnificus: ADP-glycero-manno-heptose-6-epimerase [Kim 2007]; GmhD [Kim 2007]
Protein in Salmonella enterica subsp. enterica serovar Typhimurium: studied in [Sirisena 1994]
Protein in Neisseria gonorrhoeae: studied in [Drazek 1995]
Protein in Haemophilus influenzae 2019: studied in [Nichols 1997]
Protein in Burkholderia thailandensis E444: hldD (Q2SY18) (gene rfaD) [Kim 2013]
Protein in Helicobacter pylori G27: HPG27_813 (B5Z7L9) (gene HP0859 or rfaD) [Shaik 2011]
Protein in Escherichia coli W3110 / K-12: hldD (P67910) [Wang 2014]

References:
[Pegues 1990] Pegues, J.C.; Chen, L.; Gordon, A.W.; Ding, L.; Coleman, W.G. Cloning, expression, and characterization of the Escherichia coli K-12 rfaD gene (1990), J. Bacteriol., 172, 4652-4660.
[Coleman 1983] Coleman, W.G. The rfaD gene codes for ADP-L-glycero-D-mannoheptose-6-epimerase (1983), J. Biol. Chem., 258, 1985-1990.
[Ding 1994] Ding, L.; Seto, B.L.; Ahmed, S.A.; Coleman, W.G. Purification and properties of the Escherichia coli K-12 NAD-dependent nucleotide diphosphosulfate epimerase, ADP-L-glycero-D-mannoheptose 6-epimerase (1994), J. Biol. Chem., 269, 24384-24390.
[Drazek 1995] Drazek, E.S.; Stein, D.C.; Deal, C.D. A mutation in the Neisseria gonorrhoeae rfaD homolog results in altered lipooligosaccharide expression (1995), J. Bacteriol., 177, 2321-2327.
[Nichols 1997] Nichols, W.A.; Gibson, B.W.; Melaugh, W.; Lee, N.G.; Sunshine, M.; Apicella, M.A. Identification of the ADP-L-glycero-D-manno-heptose-6-epimerase (rfaD) and heptosyltransferase II (rfaF) biosynthesis genes from nontypeable Haemophilus influenzae 2019 (1997), Infect. Immun., 65, 1377-1386.
[Sirisena 1994] Sirisena, D.M.; MacLachlan, P.R.; Liu, S.L.; Hessel, A.; Sanderson, K.E. Molecular analysis of the rfaD gene, for heptose synthesis, and the rfaF gene, for heptose transfer, in lipopolysaccharide synthesis in Salmonella typhimurium (1994), J. Bacteriol., 176, 2379-2385.
[Ding 1999] Ding, L.; Zhang, Y.; Deacon, A.M.; Ealick, S.E.; Ni, Y.; Sun, P.; Coleman, W.G., Jr. Crystallization and preliminary X-ray diffraction studies of the lipopolysaccharide core biosynthetic enzyme ADP-L-glycero-D-mannoheptose 6-epimerase from Escherichia coli K-12 (1999), Acta Crystallogr. Sect. D, 55, 685-688.
[Ni 2001] Ni, Y.; McPhie, P.; Deacon, A.; Ealick, S.; Coleman, W.G., Jr. Evidence that NADP+ is the physiological cofactor of ADP-L-glycero-D-mannoheptose 6-epimerase (2001), J. Biol. Chem., 276, 27329-27334.
[Deacon 2000] Deacon, A.M.; Ni, Y.S.; Coleman, W.G., Jr.; Ealick, S.E. The crystal structure of ADP-L-glycero-D-mannoheptose 6-epimerase: catalysis with a twist (2000), Structure, 8, 453-462.
[Morrison 2005] Morrison, J.P.; Read, J.A.; Coleman, W.G., Jr.; Tanner, M.E. Dismutase activity of ADP-L-glycero-D-manno-heptose 6-epimerase: evidence for a direct oxidation/reduction mechanism (2005), Biochemistry, 44, 5907-5915.
[Read 2004] Read, J.A.; Ahmed, R.A.; Morrison, J.P.; Coleman, W.G., Jr.; Tanner, M.E. The mechanism of the reaction catalyzed by ADP-beta-L-glycero-D-manno-heptose 6-epimerase (2004), J. Am. Chem. Soc., 126, 8878-8879.
[Read 2005] Read, J.A.; Ahmed, R.A.; Tanner, M.E. Efficient chemoenzymatic synthesis of ADP-D-glycero-beta-D-manno-heptose and a mechanistic study of ADP-L-glycero-D-manno-heptose 6-epimerase (2005), Org. Lett., 7, 2457-2460.
[Morrison 2007] Morrison, J.P.; Tanner, M.E. A Two-Base Mechanism for Escherichia coli ADP-L-glycero-D-manno-Heptose 6-Epimerase (2007), Biochemistry, 46, 3916-3924.
[Mayer 2007] Mayer, A.; Tanner, M.E. Intermediate release by ADP-L-glycero-D-manno-heptose 6-epimerase (2007), Biochemistry, 46, 6149-6155.
[Kim 2007] Kim, H.; Lee, M.; Chun, S.; Park, S.; Lee, K. Role of NtrC in biofilm formation via controlling expression of the gene encoding an ADP-glycero-manno-heptose-6-epimerase in the pathogenic bacterium, Vibrio vulnificus (2007), Mol. Microbiol., 63, 559-574.
[Kowatz 2010] Kowatz, T.; Morrison, J.P.; Tanner, M.E.; Naismith, J.H. The crystal structure of the Y140F mutant of ADP-L-glycero-D-manno-heptose 6-epimerase bound to ADP-beta-D-mannose suggests a one base mechanism (2010), Protein Sci., 19, 1337-1343.
[Kim 2013] Kim, M.; Lim, A.; Yang, S.; Park, J.; Lee, D.; Shin, D. Structure and in silico substrate-binding mode of ADP-L-glycero-D-manno-heptose 6-epimerase from Burkholderia thailandensis (2013), Acta Crystallogr. Sect. D, 69, 658-668.
[Shaik 2011] Shaik, M.M.; Zanotti, G.; Cendron, L. The crystal structure of ADP-L-glycero-D-manno-heptose-6-epimerase (HP0859) from Helicobacter pylori (2011), Biochim. Biophys. Acta, 1814, 1641-1647.
[Wang 2014] Wang, J.; Ma, W.; Wang, Z.; Li, Y.; Wang, X. Construction and characterization of an Escherichia coli mutant producing Kdo2-lipid A (2014), Mar. Drugs, 12, 1495-1511 .